IFT52: pathway-derived functional interactions
Reactome functional interaction network. Organism: Homo sapiens.

IFT52 acts on [activation] GLI1, GLI2, GLI3, SUFU.
IFT52 is functionally linked, without direction, to [same complex, shared input] CLUAP1, DYNC2H1, DYNC2I1, DYNC2I2, DYNC2LI1, DYNLL1, DYNLL2, DYNLRB1, DYNLRB2, IFT122, IFT140, IFT172, IFT20, IFT22, IFT25, IFT27, IFT43, IFT46, IFT56, IFT57, IFT70B, IFT74, IFT80, IFT81, IFT88, KIF3A, KIF3B, KIF3C, KIFAP3, TRAF3IP1, TTC21B, WDR19, WDR35.
IFT52 is functionally linked, without direction, to [same reaction] FUZ, INTU, KIF7, MKS1, OFD1, RPGRIP1L.